beta-D-galactosyl-(1->3)-[N-acetyl-alpha-neuraminosyl-(2->6)]-N-acetyl-beta-galactosaminyl-(1->4)-[alpha-N-glycoloylneuraminosyl-(2->8)-N-acetyl-alpha-neuraminosyl-(2->3)]-beta-D-galactosyl-(1->4)-beta-D-glucosyl-(11')-ceramide(3-)
============================================================

SwissLipids class SLM:000782025.
Parent class: Ganglioside
Formula: C63H98N5O48R2
SMILES: [C@@]1(O[C@H]2[C@H]([C@H](O[C@H]([C@@H]2O)O[C@@H]3[C@H](O[C@@H](OC[C@@H]([C@@H](*)O)NC(=O)*)[C@@H]([C@H]3O)O)CO)CO)O[C@H]4[C@@H]([C@H]([C@@H](O)[C@H](O4)CO[C@]5(O[C@]([C@@H]([C@H](C5)O)NC(C)=O)([C@@H]([C@@H](CO)O)O)[H])C([O-])=O)O[C@@H]6O[C@@H]([C@@H]([C@@H]([C@H]6O)O)O)CO)NC(C)=O)(O[C@]([C@H](NC(=O)C)[C@H](C1)O)([C@@H]([C@H](O[C@]7(O[C@]([C@@H]([C@H](C7)O)NC(CO)=O)([C@@H]([C@@H](CO)O)O)[H])C([O-])=O)CO)O)[H])C([O-])=O
ChEBI: CHEBI:142063
Subclasses: Ganglioside GT1b alpha(NeuGc)(d18:1(4E)); Ganglioside GT1b alpha(NeuGc)(d18:0); Ganglioside GT1b alpha(NeuGc)(t18:0); Ganglioside GT1b alpha(NeuGc)(d20:0); Ganglioside GT1b alpha(NeuGc)(d20:1(4E))